Schematic depicting the protective mechanism of selonsertib against mitochondrial damage
Selonsertib, a potential drug for liver failure therapy by rescuing the mitochondrial dysfunction of macrophage via ASK1–JNK–DRP1 pathway. Guohua Lou, et al. Cell Biosci. 2021;11:9. PMC7792153, F6

Schematic depicting the protective mechanism of selonsertib against mitochondrial damage. In LPS/GalN-induced ALF, excessive ASK1 phosphorylation induces JNK-mediated DRP1 activation and mitochondrial translocation in macrophages, which in turn promotes excessive mitochondrial fission. Enhanced mitochondrial fragmentation then leads to mitochondrial damage, an increase in mitochondrial oxidative stress, and the overproduction of inflammatory cytokines by macrophages. Selonsertib, a selective inhibitor of ASK1, protects against ALF by re-establishing the mitochondrial fusion-fission balance through suppressing the ASK1–JNK–DRP1 pathway in macrophages, rescuing mitochondrial damage and relieving inflammatory injury

Text mining of the figure suggests these Homo sapiens genes: IRF6, TLR4, MAP3K5, MAPK8, MAPK9, MAPK10, GTF2A1L
